CR 2945
Homo sapiens, Comparative Toxicogenomics Database, MeSH C116183

Effects on cell and tissue processes:
- CR 2945 inhibits the reaction [gastrin 17 results in decreased apoptotic process], in Esophagus, Cell Line, Tumor (PMID 19153190)
